MNXR146355: rhamnose phenol phthiocerol dimycocerosate synthesis

Reaction: dTDP-beta-L-rhamnose + Phenol phthiocerol dimycocerosate (Mtb) = dTDP + Rhamnose phenol phthiocerol dimycocerosate (Mtb)
Not balanced or not checked.
Compounds:
- dTDP-beta-L-rhamnose (MNXM1106112; chebi:57510), C16H24N2O15P2, charge -2, SMILES CC1=CN([C@H]2C[C@H](O)[C@@H](COP(=O)([O-])OP(=O)([O-])O[C@H]3O[C@@H](C)[C@H](O)[C@@H](O)[C@H]3O)O2)C(=O)NC1=O
- Phenol phthiocerol dimycocerosate (Mtb) (MNXM5891; biggM:ppdima)
- dTDP (MNXM152; chebi:58369), C10H13N2O11P2, charge -3, SMILES CC1=CN([C@H]2C[C@H](O)[C@@H](COP(=O)([O-])OP(=O)([O-])[O-])O2)C(=O)NC1=O
- Rhamnose phenol phthiocerol dimycocerosate (Mtb) (MNXM7741; biggM:rppdima)

The same reaction in each source database:
- BiGG RPPDIMAS: DTDP C10H13N2O11P2 + H+ + Rhamnose phenol phthiocerol dimycocerosate (Mtb) = DTDP-L-rhamnose + Phenol phthiocerol dimycocerosate (Mtb)
- ModelSEED rxn10721 (rhamnose phenol phthiocerol dimycocerosate synthesis; RPPDIMAS): dTDP-rhamnose + phenol phthiocerol dimycocerosate (Mtb) = dTDP + rhamnose phenol phthiocerol dimycocerosate (Mtb)
